Pathway: oxidative phosphorylation
Organism: Oenothera berteroana (Bertero's evening primrose)

Class: Energy metabolism

Member: Cytochrome c oxidase subunit 1, gene COX1, UniProt P08743, EC 7.1.1.9
  4 Fe(II)-[cytochrome c] + O2 + 8 H(+)(in) => 4 Fe(III)-[cytochrome c] + 2 H2O + 4 H(+)(out) [RHEA:11436]
  Cofactors: heme, Cu cation
  Location: Mitochondrion inner membrane; Multi-pass membrane protein
  Evidence for the pathway: by similarity
